# pucR to pucM operon

Organism: Bacillus subtilis 168
Source: SubtiWiki

Genes in order:
1. pucR (BSU_32420): transcriptional regulator of puc genes (PucR family)
2. pucJ (BSU_32430): uric acid permease
3. pucK (BSU_32440): uric acid permease
4. pucL (BSU_32450): uricase
5. pucM (BSU_32460): uricase

Auto-repression: pucR
Activated by: tnrA
